5'-Orotidylic acid + Pyrophosphate = Orotic acid + D-5-Phospho-ribosyl 1-diphosphate ( Pyrimidine Nucleotides and Nucleosides metabolism )

Organism: Homo sapiens
Source: INOH (Pathway Commons 12) MI0030391

Steps:

Reaction 1: Transference
Orotic acid + D-5-Phospho-ribosyl 1-diphosphate <=> 5'-Orotidylic acid + Pyrophosphate
Takes place in: cell
Catalyst: UMPS
Where:
  D-5-Phospho-ribosyl 1-diphosphate = 5-O-phosphono-alpha-D-ribofuranosyl diphosphate
  5'-Orotidylic acid = orotidine 5'-phosphate
Follows, from another pathway: (S)-Dihydro-orotic acid + O2 = Orotic acid + H2O2 ( Pyrimidine Nucleotides and Nucleosides metabolism )

Genes (1): UMPS